MNXR180199: RXN-5984

Reaction: (4R,5S)-dethiobiotin (MNXM1020) + Sulfur donor (MNXM4111) = 4,5-secobiotin (MNXM735361)
Not balanced or not checked.
EC numbers: 2.8.1.6 (biotin synthase)

The same reaction in each source database:
- ModelSEED rxn32660 (RXN-5984; rxn1192_m): Dethiobiotin + S-donor = 2 H+ + 9-mercaptodesthiobiotin
